Kinase: LCK (LCK proto-oncogene, Src family tyrosine kinase)
Species: Bos taurus
Database: PhosphoSitePlus kinase-substrate dataset
Notation: residue and position, then seven residues on each side, with modifiable residues in lower case

Substrates (2):
- CD163L1 (CD163 molecule-like 1): Y1326 DALAEAVyEELDYLL (in vitro, human kinase)
- PIK3R1 (phosphoinositide-3-kinase regulatory subunit 1): Y368 STKMHGDyTLTLRKG in SH2 (in vitro, human kinase); Y688 FAEPYNLySSLKELV in SH2 (in vivo, human kinase)
